Reaction: hexanoyl-CoA (MNXM1103616) + 3 malonyl-CoA (MNXM1106093) + 3 H(+) (MNXM1) = 3 CO2 (MNXM13) + 4-hydroxy-6-(2-oxoheptyl)pyran-2-one (MNXM22027) + 4 CoA (MNXM727276)
Mass and charge balanced.

The same reaction in each source database:
- MetaCyc: 2 H+ + hexanoyl-CoA + 3 malonyl-CoA => tetraketide 2-pyrone + 4 coenzyme A + 3 CO2
- SABIO-RK: 3 Malonyl-CoA + Hexanoyl-CoA = 4 Coenzyme A + 3 CO2 + Hexanoyl tetraketide pyrone
- ModelSEED: 3 H+ + 3 Malonyl-CoA + Hexanoyl-CoA = 4 CoA + 3 CO2 + tetraketide pyrone

Names: RXN-10689.c; 3,5,7-trioxododecanoyl-CoA synthase
EC numbers: 2.3.1; 2.3.1.-; 2.3.1.206 (3,5,7-trioxododecanoyl-CoA synthase)
Source identifiers: MetaCyc RXN-10689, SABIO-RK 15651, ModelSEED rxn21044
MetaNetX MNXR116464
